A biosynthetic gene cluster
Organism: Escovopsis weberi (NCBI taxon 150374)
Biosynthetic class: other ('Alkaloid')
Locus: BK010420.1
Annotation: completeness unknown, quality questionable.

Genes, in cluster order
- EtpT (DAB41654.1; 338 aa, - strand): thioredoxin reductase. predicted role: biosynthetic, additional; domains Pyr_redox_2
- EtpE (DAB41655.1; 540 aa, + strand): cytochrome P450 monooxygenase. predicted role: biosynthetic, additional; domains p450
- EtpM (DAB41656.1; 403 aa, + strand): methyltransferase. predicted role: biosynthetic, additional
- EtpA (DAB41657.1; 1145 aa, - strand): ABC transporter. predicted role: transport
- EtpB (DAB41658.1; 548 aa, - strand): cytochrome P450 monooxygenase. predicted role: biosynthetic, additional; domains p450
- EtpG (DAB41659.1; 239 aa, + strand): glutathione-S-transferase. predicted role: biosynthetic, additional; domains GST_N_3, GST_C
- EtpK (DAB41660.1; 122 aa, - strand): gamma-glutamylcyclotransferase
- EtpP (DAB41661.1; 1951 aa, - strand): nonribosomal peptide synthetase. predicted role: biosynthetic; domain order PCP - Condensation_DCL - AMP-binding - PCP - Condensation_LCL - PKS_PP
- EtpC (DAB41662.1; 250 aa, + strand): cytochrome P450 monooxygenase. predicted role: biosynthetic, additional; domains p450
- EtpI (DAB41663.1; 461 aa, - strand): PLP-dependent carbon-sulfur bond lyase. predicted role: biosynthetic, additional; domain order Aminotran_1_2
- EtpN (DAB41664.1; 290 aa, + strand): methyltransferase

References: PMID 29880868

This cluster makes melinacidin IV (MIBiG BGC0001585).

Compounds
- melinacidin IV: C30H28N6O8S4, 728.0851 Da; SMILES [H][C@]12NC3=C(C=CC=C3)C1([C@H](O)C13SS[C@@](CO)(N(C)C1=O)C(=O)N23)[C@]12[C@H](O)C34SS[C@@](CO)(N(C)C3=O)C(=O)N4[C@@]1([H])NC1=C2C=CC=C1; database ids npatlas:NPA012219